Regulon: YrkD regulon
Organism: Oceanobacillus iheyensis HTE831
Source: RegPrecise 3
Regulator type: Transcription factor
Regulation mode: repressor
Size: 6 genes in 3 operons
Method: comparative genomics reconstruction; positions are relative to the first gene's start codon
Biological process: Multidrug resistance
Regulator family: CsoR
Regulator locus tag: OB2653
Regulog: YrkD - Bacillales

Regulated operons:
Operon yrkD
  Site: ATACCTATAGGGGTAT at -62 (score 5.8)
  yrkD (OB2653): Transcriptional regulator, RcnR family
Operon yrkE-yrkF
  Sites: ATACCTGTACGGGTAT at -116 (score 5.9); ATACCTATGCGGGTAT at -45 (score 5.4)
  yrkE (OB2652): Putative sulfur reduction protein
  yrkF (OB2651): Rhodanese-like domain protein
Operon yrkH-yrkI-yrkJ
  Site: ATACGTATGGGGGTAT at -86 (score 4.9)
  yrkH (OB2650): Zn-dependent hydroxyacylglutathione hydrolase / Rhodanese-like domain protein
  yrkI (OB2649): Rhodanese-like domain protein
  yrkJ (OB2648): Predicted permease
